znk (ZFIN:ZDB-GENE-070117-2486)
GO-CAM causal activity model. Organism: Danio rerio.

Annotated activities:
- ZDB-GENE-070117-2486 acts causally upstream of or within otolith formation [PMID 9007247]